PITPNA (Homo sapiens): relations recorded in NCI Pathway Interaction Database
These relations were computed from reaction records, so a cited paper may support only one of the underlying steps.

PITPNA catalyses a step that precedes the step catalysed by EFNA1 [PMID 1652056, 7982920, 8052307, 9029085, 9307042, 9593664 and 24 more]; EGFR [PMID 10551845, 16244667]; EPHA2 [PMID 1652056, 7982920, 8052307, 9029085, 9307042, 9593664 and 24 more]; ESR1 [PMID 1652056, 7982920, 8052307, 9029085, 9307042, 9593664 and 24 more]; GAB1 [PMID 1652056, 7982920, 8052307, 9029085, 9307042, 9593664 and 25 more]; GAB2 [PMID 1652056, 7982920, 8052307, 9029085, 9307042, 9593664 and 24 more]; GNB1 [PMID 1652056, 7982920, 8052307, 9029085, 9307042, 9593664 and 24 more]; GNG2 [PMID 1652056, 7982920, 8052307, 9029085, 9307042, 9593664 and 24 more]; GRB2 [PMID 1652056, 7982920, 8052307, 9029085, 9307042, 9593664 and 24 more]; IL2 [PMID 1652056, 7982920, 8052307, 9029085, 9307042, 9593664 and 24 more]; IL2RA [PMID 1652056, 7982920, 8052307, 9029085, 9307042, 9593664 and 24 more]; IL2RB [PMID 1652056, 7982920, 8052307, 9029085, 9307042, 9593664 and 24 more]; IL2RG [PMID 1652056, 7982920, 8052307, 9029085, 9307042, 9593664 and 24 more]; JAK1 [PMID 1652056, 7982920, 8052307, 9029085, 9307042, 9593664 and 24 more]; JAK3 [PMID 1652056, 7982920, 8052307, 9029085, 9307042, 9593664 and 24 more]; NHERF1 [PMID 1652056, 7982920, 8052307, 9029085, 9307042, 9593664 and 24 more]; NHERF2 [PMID 1652056, 7982920, 8052307, 9029085, 9307042, 9593664 and 24 more]; PELP1 [PMID 1652056, 7982920, 8052307, 9029085, 9307042, 9593664 and 24 more]; PIK3C2B [PMID 10551845, 16244667]; PIK3CB [PMID 1652056, 7982920, 8052307, 9029085, 9307042, 9593664 and 25 more]; PIK3CG [PMID 1652056, 7982920, 8052307, 9029085, 9307042, 9593664 and 24 more]; PIK3R6 [PMID 1652056, 7982920, 8052307, 9029085, 9307042, 9593664 and 24 more]; PTEN [PMID 1652056, 7982920, 8052307, 9029085, 9307042, 9593664 and 25 more]; PTPN11 [PMID 1652056, 7982920, 8052307, 9029085, 9307042, 9593664 and 24 more]; SHC1 [PMID 1652056, 7982920, 8052307, 9029085, 9307042, 9593664 and 24 more].
PITPNA catalyses a step that precedes the step catalysed by SOS1 [PMID 1652056, 7982920, 8052307, 9029085, 9307042, 9593664 and 24 more].